Relations of Homo sapiens MEAF6 in Comparative Toxicogenomics Database, through Pathway Commons
Pathway Commons computed the links between genes from records about chemicals. Many just mean that two genes share a chemical or a treatment in the cited papers.

MEAF6 has its expression controlled by INS [PMID 28628672]; PPARA [PMID 19710929].
MEAF6 has its state changed by AQP7 [PMID 11972053, 32406909]; AQP9 [PMID 11972053, 19341753, 32406909]; AS3MT [PMID 28537708, 32406909]; CTSL [PMID 23968587, 32406909]; GSTO1 [PMID 16930657, 32406909]; PNP [PMID 12928150, 19248796, 32406909]; SLCO1B1 [PMID 16479312, 32406909].
MEAF6 is affected by 17beta-hydroxy-5alpha-androstan-3-one [PMID 29581250]; 3-isobutyl-1-methyl-7H-xanthine [PMID 28628672]; 4,4'-sulfonyldiphenol [PMID 28628672]; Enterolactone [PMID 19167446]; N(alpha)-methyl-L-tryptophan [PMID 31054353]; Resveratrol [PMID 19167446]; afimoxifene [PMID 21233418]; all-trans-retinoic acid [PMID 33167477]; arsenite(3-) [PMID 32406909]; bisphenol A [PMID 33376534]; bisphenol F [PMID 28628672]; coumestrol [PMID 19167446]; cyclosporin A [PMID 25562108]; cylindrospermopsin [PMID 24921660]; dexamethasone [PMID 28628672]; disodium selenite [PMID 18175754]; doxorubicin [PMID 29803840]; estrogen [PMID 21233418]; indometacin [PMID 28628672]; methylmercury chloride [PMID 28001369]; paracetamol [PMID 21420995]; pirinixic acid [PMID 19710929]; valproic acid [PMID 17292431, 21427059, 25979313, 26272509, 28001369].
MEAF6 is in a complex with G3BP1.